Organism: Chloroflexus islandicus

Member: Verrucosan-2beta-ol synthase, gene chlTC5, UniProt A0A178MLU0, EC 4.2.3.208
  (2E,6E,10E)-geranylgeranyl diphosphate + H2O => verrucosan-2beta-ol + diphosphate [RHEA:75155] PMID:28371074
  Cofactors: Mg(2+)
  Location: Membrane; Multi-pass membrane protein
  Function: Terpene cyclase responsible for the biosynthesis of verrucosane-2beta-ol.
  Evidence for the pathway: curator inference (PMID:28371074)

Pathway: terpenoid biosynthesis (secondary metabolite biosynthesis) in Chloroflexus islandicus.
